EC 1.13.11.40: arachidonate 8-lipoxygenase (BRENDA)
Reaction: arachidonate + O2 = (5Z,9E,11Z,14Z)-(8R)-8-hydroperoxyicosa-5,9,11,14-tetraenoate
Class: Oxidoreductases > Acting on single donors with incorporation of molecular oxygen (oxygenases) > With incorporation of two atoms of oxygen
Synonyms: 8(R)-lipoxygenase, 8-lipoxygenase, 8-LOX, 8R-lipoxygenase, 8R-LOX, 8S-lipoxygenase, 8S-LOX, allene oxide synthase-lipoxygenase protein, arachidonic acid C-8 lipoxygenase, eicosapentaenoic 8R-lipoxygenase, LOX-1, More
KEGG pathways: Arachidonic acid metabolism
MetaCyc pathways: arachidonate metabolites biosynthesis
BRENDA pathways: arachidonic acid metabolism

Bundy, G.L.; Nidy, E.G.; Epps, D.E.; Mizsak, S.A.; Wnuk, R.J. Discovery of an arachidonic acid C-8 lipoxygenase in the gorgonian coral Pseudoplexaura porosa (1986), J. Biol. Chem., 261, 747-751.
Organisms: Pseudoplexaura porosa
Protein: gorgonian coral
Natural substrates and products: 2 arachidonic acid + 2 O2 -> 8-hydroxy,9-oxo-eicosa-5Z,11Z,14Z-trienoic acid + 9-oxo-[8,12-cis]-prosta-5Z,10,14Z-trienoic acid + H2O
Substrates and products: arachidonic acid + O2 -> (8R)-8-hydroperoxy-5,9,11,14-eicosatetraenoic acid
Purification: partial
Names used: arachidonic acid C-8 lipoxygenase

Brash, A.R.; Baertschi, S.W.; Ingram, C.D.; Harris, T.M. On non-cyclooxygenase prostaglandin synthesis in the sea whip coral, Plexaura homomalla: an 8(R)-lipoxygenase pathway leads to formation of an alpha-ketol and a Racemic prostanoid (1987), J. Biol. Chem., 262, 15829-15839.
Organisms: Plexaura homomalla
Protein: sea whip coral
Natural substrates and products: 2 arachidonic acid + 2 O2 -> 8-hydroxy,9-oxo-eicosa-5Z,11Z,14Z-trienoic acid + 9-oxo-[8,12-cis]-prosta-5Z,10,14Z-trienoic acid + H2O (lipoxygenase pathway)
Substrates and products: arachidonic acid + O2 -> (8R)-8-hydroperoxy-5,9,11,14-eicosatetraenoic acid

Fuerstenberger, G.; Hagedorn, H.; Jacobi, T.; Besemfelder, E.; Stephan, M.; Lehman, W.D.; Marks, F. Characterization of an 8-lipoxygenase activity induced by the phorbol ester tumor promoter 12-O-tetradecanoylphorbol-13-acetate in mouse skin in vivo (1991), J. Biol. Chem., 266, 15738-15745.
Organisms: Mus musculus
Protein: mouse, strain NMR1
Natural substrates and products: 2 arachidonic acid + 2 O2 -> 8-hydroxy,9-oxo-eicosa-5Z,11Z,14Z-trienoic acid + 9-oxo-[8,12-cis]-prosta-5Z,10,14Z-trienoic acid + H2O (pathway of epidermal arachidonate oxygenation)
Substrates and products: arachidonic acid + O2 -> (8R)-8-hydroperoxy-5,9,11,14-eicosatetraenoic acid; arachidonic acid + O2 -> (5Z,8E,11Z,14Z)-8-hydroperoxyicosa-5,8,11,14-tetraenoic acid + (5Z,8E,11Z,14Z)-8-hydroxyicosa-5,8,11,14-tetraenoic acid (arachidonic acid, enzyme activity only detectable after in vivo treatment with the phorbol ester tumor promoter TPA (12-O-tetradecanoylphorbol-13-acetate))
Activators (+): EDTA; lecithin
Inhibitors (-): beta-mercaptoethanol; Eicosa-5,8,11,14-tetraynoic acid; glutathione (50% inhibition); nordihydroguaiaretic acid
KM: 0.008 mM for arachidonic acid
Localisation: cytosol; microsome; mitochondrion
Source tissue: epidermis (cells of the suprabasal compartment of the epidermis); skin
pH optimum: 7.5-8
pH range: 6-9.5
Application: medicine (therapeutic effect of inhibitors of arachidonic acid metabolism on inflammatory skin diseases and epidermal tumors and on tumor development)

Brash, A.R.; Boeglin, W.E.; Chang, M.S.; Shieh, B.H. Purification and molecular cloning of an 8R-lipoxygenase from the coral Plexaura homomalla reveal the related primary structures of R- and S-lipoxygenases (1996), J. Biol. Chem., 271, 20949-20957.
Organisms: Asteroidea, Callista chione, Plexaura homomalla, Strongylocentrotus purpuratus
Protein: starfish [Asteroidea]; clam, synonym Concha fina [Callista chione]; sea whip coral [Plexaura homomalla]; sea urchin [Strongylocentrotus purpuratus]
Natural substrates and products: 2 arachidonic acid + 2 O2 -> 8-hydroxy,9-oxo-eicosa-5Z,11Z,14Z-trienoic acid + 9-oxo-[8,12-cis]-prosta-5Z,10,14Z-trienoic acid + H2O [Strongylocentrotus purpuratus, Asteroidea, Callista chione, Plexaura homomalla]
Substrates and products: arachidonic acid + O2 -> (8R)-8-hydroperoxy-5,9,11,14-eicosatetraenoic acid [Strongylocentrotus purpuratus, Asteroidea, Callista chione, Plexaura homomalla]
kcat: 19.3 s-1 for arachidonic acid (purified enzyme) [Plexaura homomalla]; 66.7 s-1 for arachidonic acid [Plexaura homomalla]
Specific activity: 352 µmol/min/mg [Plexaura homomalla]
Post-translational modification: different values obtained from cDNA and SDS-PAGE imply a post-transitional modification [Plexaura homomalla]
Molecular weight: 76000 Da (mature protein predicted from the cDNA, difference from the size estimated by SDS-PAGE implies a post-translational modification of the enzyme) [Plexaura homomalla]; 100000 Da (SDS-PAGE) [Plexaura homomalla]
Stability: unstable in solution, activity is completely lost after standing on ice overnight [Plexaura homomalla]
Cloning: full-length cDNA cloned by PCR [Plexaura homomalla]

Steel, D.J.; Tieman, T.L.; Schwartz, J.H.; Feinmark, S.L. Identification of an 8-lipoxygenase pathway in nervous tissue of Aplysia californica (1997), J. Biol. Chem., 272, 18673-18681.
Organisms: Aplysia californica
Protein: marine mollusc
Natural substrates and products: 2 arachidonic acid + 2 O2 -> 8-hydroxy,9-oxo-eicosa-5Z,11Z,14Z-trienoic acid + 9-oxo-[8,12-cis]-prosta-5Z,10,14Z-trienoic acid + H2O (lipoxygenase pathway)
Substrates and products: arachidonic acid + O2 -> (8R)-8-hydroperoxy-5,9,11,14-eicosatetraenoic acid
Source tissue: ganglion; neuron (nervous tissue)

Qiao, N.; Takahashi, Y.; Takamatsu, H.; Yoshimoto, T. Leukotriene A synthase activity of purified mouse skin arachidonate 8-lipoxygenase expressed in Escherichia coli (1999), Biochim. Biophys. Acta, 1438, 131-139.
Organisms: Mus musculus
Natural substrates and products: 2 arachidonic acid + 2 O2 -> 8-hydroxy,9-oxo-eicosa-5Z,11Z,14Z-trienoic acid + 9-oxo-[8,12-cis]-prosta-5Z,10,14Z-trienoic acid + H2O
Substrates and products: 5-hydroperoxy fatty acid + O2 -> leukotriene A4 (leukotriene A synthase activity, reaction rate is approximately 7% of arachidonate 8-lipoxygenation); 5-hydroperoxyeicosatetraenoic acid + ? -> leukotriene A4 (product: unstable product); alpha-linolenic acid + O2 -> ?; arachidonic acid + O2 -> (8R)-8-hydroperoxy-5,9,11,14-eicosatetraenoic acid; docosahexaenoic acid + O2 -> ?; eicosapentaenoic acid + O2 -> ?; gamma-linoleic acid + O2 -> ?; linoleic acid + O2 -> ? (poor substrate)
Inhibitors (-): AA861
Source tissue: skin
Stability: leukotriene A synthase activity of the enzyme leveled off within 10 min, indicating suicide activation
Storage: -70°C, crude and purified enzyme preparations can be stored without appreciable loss of activity for at least 6 months
Cloning: skin 8-lipoxygenase expressed in COS-7 cells by transient transfection of its cDNA, amplified by PCR, in pEF-BOS, also expressed in Escherichia coli system using pQE-32
Purification: recombinant enzyme

Schneider, C.; Strayhorn, W.D.; Brantley, D.M.; Nanney, L.B.; Yull, F.E.; Brash, A.R. Upregulation of 8-lipoxygenase in the dermatitis of IkB-a-deficient mice (2004), J. Invest. Dermatol., 122, 691-698.
Organisms: Mus musculus
Natural substrates and products: arachidonate + O2 -> (5Z,9E,11Z,14Z)-(8R)-8-hydroperoxyicosa-5,9,11,14-tetraenoate
Source tissue: epidermis (increased expression of 8-LOX in stratum granulosum of IkappaB-alpha-deficient mice)
Names used: 8-LOX

Coffa, G.; Brash, A.R. A single active site residue directs oxygenation stereospecificity in lipoxygenases: Stereocontrol is linked to the position of oxygenation (2004), Proc. Natl. Acad. Sci. USA, 101, 15579-15584.
Organisms: Plexaura homomalla
Natural substrates and products: arachidonate + O2 -> (5Z,9E,11Z,14Z)-(8S)-8-hydroperoxyeicosa-5,9,11,14-tetraenoate; arachidonate + O2 -> (5Z,9E,11Z,14Z)-(8S)-8-hydroperoxyicosa-5,9,11,14-tetraenoate
KM: 0.008 mM for arachidonate
kcat: 0.3 s-1 for arachidonate
Variants: A417G (converts arachidonic acid mainly to 12-hydroxyeicosatetraenoic acid, mutant retains 38% of catalytic efficiency); A417S (same oxygenase specificity and similar catalytic activity to wild-type 8S-LOX)
Cloning: expression in HeLa cells
Names used: 8S-LOX

Jisaka, M.; Iwanaga, C.; Takahashi, N.; Goto, T.; Kawada, T.; Yamamoto, T.; Ikeda, I.; Nishimura, K.; Nagaya, T.; Fushiki, T.; Yokota, K. Double dioxygenation by mouse 8S-lipoxygenase: specific formation of a potent peroxisome proliferator-activated receptor alpha agonist (2005), Biochem. Biophys. Res. Commun., 338, 136-143.
Organisms: Mus musculus
Substrates and products: (15S)-hydroperoxyeicosatetraenoic acid + O2 -> ?; (15S)-hydroxyeicosatetraenoic acid + O2 -> ?; (8R)-8-hydroperoxy-5,9,11,14-eicosatetraenoic acid + O2 -> (8S,15S)-dihydroperoxy-5Z,9E,11Z,13E-eicosatetraenoic acid; (8S)-hydroxyeicosatetraenoic acid + O2 -> ?; arachidonic acid + O2 -> (8R)-8-hydroperoxy-5,9,11,14-eicosatetraenoic acid
KM: 0.0012 mM for arachidonic acid (in 50 mM sodium phosphate buffer, pH 7.4, at 25°C); 0.0021 mM for (8R)-8-hydroperoxy-5,9,11,14-eicosatetraenoic acid (in 50 mM sodium phosphate buffer, pH 7.4, at 25°C); 0.0057 mM for (8S)-hydroxyeicosatetraenoic acid (in 50 mM sodium phosphate buffer, pH 7.4, at 25°C); 0.015 mM for (15S)-hydroxyeicosatetraenoic acid (in 50 mM sodium phosphate buffer, pH 7.4, at 25°C); 0.039 mM for (15S)-hydroperoxyeicosatetraenoic acid (in 50 mM sodium phosphate buffer, pH 7.4, at 25°C)
kcat: 1 s-1 for (15S)-hydroxyeicosatetraenoic acid (in 50 mM sodium phosphate buffer, pH 7.4, at 25°C); 1.5 s-1 for (15S)-hydroperoxyeicosatetraenoic acid (in 50 mM sodium phosphate buffer, pH 7.4, at 25°C); 3.2 s-1 for arachidonic acid (in 50 mM sodium phosphate buffer, pH 7.4, at 25°C); 3.5 s-1 for (8S)-hydroxyeicosatetraenoic acid (in 50 mM sodium phosphate buffer, pH 7.4, at 25°C); 7 s-1 for (8R)-8-hydroperoxy-5,9,11,14-eicosatetraenoic acid (in 50 mM sodium phosphate buffer, pH 7.4, at 25°C)
Cloning: expressed in Escherichia coli strain BL21 (DE3)
Purification: Ni-NTA-agarose column chromatography
Names used: 8-LOX; 8S-lipoxygenase

Oldham, M.L.; Brash, A.R.; Newcomer, M.E. Insights from the X-ray crystal structure of coral 8R-lipoxygenase: calcium activation via a C2-like domain and a structural basis of product chirality (2005), J. Biol. Chem., 280, 39545-39552.
Organisms: Plexaura homomalla
Protein: Caribbean sea whip coral
Substrates and products: arachidonic acid + O2 -> (8R)-8-hydroperoxy-5,9,11,14-eicosatetraenoic acid
Metals and ions: Ca2+ (Ca2+-regulated enzyme activity)
Variants: D39A (118% activity compared to the wild type enzyme, mutant with diminished fluorescence resonance energy transfer properties, consistent with a role for calcium in membrane binding); D39A/E47A (106% activity compared to the wild type enzyme, a double mutant with calcium-binding residues from two of the three sites mutated exhibits no fluorescence resonance energy transfer signal); E47A (65% of the activity of the wild type enzyme, mutant with diminished fluorescence resonance energy transfer properties, consistent with a role for calcium in membrane binding); W41A (140% activity compared to the wild type enzyme, exhibits only less than 2% of the increase in fluorescence at 517 nm upon the addition of CaCl2 of the wild-type signal); W77A (44% of the activity of the wild type enzyme, exhibits only 4% of the increase in fluorescence at 517 nm upon the addition of CaCl2 of the wild-type signal)
Crystal structure: hanging drop vapour diffusion in 6.25% polyethylene glycol 8000, 100 mM imidazole acetate (pH 8.0), 100 mM CaCl2, and 5% sucrose at 22°C
Cloning: expressed in Escherichia coli BL21(DE3) cells
Purification: nickel-nitrilotriacetic acid-agarose chromatography, DE52 column chromatography, and Mono Q column chromatography
Names used: 8R-lipoxygenase; 8R-LOX

Schweiger, D.; Fuerstenberger, G.; Krieg, P. Inducible expression of 15-lipoxygenase-2 and 8-lipoxygenase inhibits cell growth via common signaling pathways (2007), J. Lipid Res., 48, 553-564.
Organisms: Mus musculus
Natural substrates and products: arachidonate + O2 -> (5Z,9E,11Z,14Z)-(8R)-8-hydroperoxyicosa-5,9,11,14-tetraenoate; the inducible expression of 8-lipoxygenase inhibits cell growth, 15-LOX-2 and 8-LOX, although displaying different positional specificity, use common signaling pathways to induce growth inhibition in premalignant epithelial cells, overview
Inhibitors (-): baicalein
Variants: doxycycline-inducible expression in keratinocytes 308 leads to an inhibition of cell growth that is associated with an inhibition of DNA synthesis, as shown by a reduction of 5-bromo-2-deoxy-uridine incorporation up to 46%, doxycycline-induced keratinocytes show increased levels of reactive oxygen species. The antioxidant N-acetyl-L-cysteine and a specific inhibitor of p38 mitogen-activated protein kinase, but not of extracellular signal-regulated kinase 1/2 or c-Jun N-terminal kinase/stress-activated kinases, completely abolish the LOX-induced growth inhibition
Cloning: expression and establishment of a doxycycline-inducible Tet-On gene expression system in the premalignant mouse keratinocyte cell line 308
Names used: 8-lipoxygenase; 8-LOX; the enzyme belongs to the LOX family

Neau, D.B.; Gilbert, N.C.; Bartlett, S.G.; Boeglin, W.; Brash, A.R.; Newcomer, M.E. The 1.85 A structure of an 8R-lipoxygenase suggests a general model for lipoxygenase product specificity (2009), Biochemistry, 48, 7906-7915.
Organisms: Plexaura homomalla
Protein: O16025
Substrates and products: arachidonate + O2 -> (5Z,9E,11Z,14Z)-(8R)-8-hydroperoxyicosa-5,9,11,14-tetraenoate
Metals and ions: Ca2+ (has three Ca2+ binding sites flanked by putative membrane insertion loops in the C2-like domain)
KM: 0.018 mM for arachidonate (mutant L432I); 0.028 mM for arachidonate (mutant L432V); 0.033 mM for arachidonate (mutant L432A); 0.05 mM for arachidonate (wild-type); 0.135 mM for arachidonate (mutant I433A)
kcat: 7 s-1 for arachidonate (mutant L432I); 12 s-1 for arachidonate (mutant L432A); 19 s-1 for arachidonate (mutant I433A); 42 s-1 for arachidonate (mutant L432V); 206 s-1 for arachidonate (wild-type)
Variants: I433A (absence of the Ile side chain destabilizes the roof of the U-shaped channel, measurable activity only in the presence of CaCl2 and the detergent emolphogen); I433W (has no measurable activity, presumably because the Trp side chain effectively blocks the arachidonic acid binding site); L432A (less than 5% of the activity of the wild-type); L432F (less than 5% of the activity of the wild-type); L432I (less than 5% of the activity of the wild-type); L432V (less than 20% of the activity of the wild-type); deletion mutant lacks one of the loops, as well as chelating amino acids from two of the three Ca2+ binding sites (the center site and that most distal from the catalytic domain). The Ca2+ site proximal to the catalytic domain, defined primarily by main chain contacts, remains intact and occupied in the mutant structure. Deletion mutant displays wild-type activity in a membrane-free assay, but Ca2+ does not promote membrane binding of the mutant and does not stimulate enzyme activity in a membrane-based assay
pH optimum: 7.5 (assay at)
Crystal structure: deletion mutant of 8R-LOX crystallized by sitting drop vapor diffusion, to 1.85 A resolution, belongs to space group P21 with four molecules in the asymmetric unit. U-shaped channel in 8R-LOX
Names used: 8R-lipoxygenase; 8R-LOX

Walther, M.; Roffeis, J.; Jansen, C.; Anton, M.; Ivanov, I.; Kuhn, H. Structural basis for pH-dependent alterations of reaction specificity of vertebrate lipoxygenase isoforms (2009), Biochim. Biophys. Acta, 1791, 827-835.
Organisms: Mus musculus
Substrates and products: (5Z,8Z,11Z,14Z)-nonadeca-5,8,11,14-tetraene-1,19-dioic acid + O2 -> ? (8-LOX tolerates a carboxylic group in the substrate-binding pocket); arachidonate + O2 -> (5Z,9E,11Z,14Z)-(8R)-8-hydroperoxyicosa-5,9,11,14-tetraenoate (product: 8-H(p)ETE is the major reaction product of 8-LOX independent of the pH)
Inhibitors (-): physico-chemical state of the substrate and the complex equilibrium between fatty acid monomers, acid soaps and micelles may impact the reaction specificity of LOX-isoforms
Specific activity: specific activity of 8-LOX with (5Z,8Z,11Z,14Z)-nonadeca-5,8,11,14-tetraene-1,19-dioic acid as substrate strongly increases going from pH 6 to 7.2 but then drops down at more alkaline pH
Source tissue: skin
Variants: H604F (8-LOX mutant, induces strong pH-dependent alterations in the positional specificity but the pH-optimum remains the same. At acidic pH 8S-H(p)ETE is the exclusive arachidonic acid oxygenation product but with more alkaline pH increasing shares of 15S-H(p)ETE, above pH 9 15S-H(p)ETE is the major oxygenation product. Specific activity of 8-LOX mutant with (5Z,8Z,11Z,14Z)-nonadeca-5,8,11,14-tetraene-1,19-dioic acid as substrate continously declines when pH increases); Y603F (8-LOX mutant, is relative insensitive towards pH alterations in the near physiological range (pH 6-8), at strong alkaline conditions (pH more than 9) significant shares of 15S-H(p)ETE are formed); Y603F/H604F (8-LOX double mutant, induces strong pH-dependent alterations in the positional specificity but the pH-optimum remains the same. At acidic pH 8S-H(p)ETE is the exclusive arachidonic acid oxygenation product but with more alkaline pH increasing shares of 15S-H(p)ETE, above pH 9 15S-H(p)ETE is the major oxygenation product)
pH optimum: 8 (8-LOX)
Storage: -80°C, 10% glycerol
Cloning: ligated into the pQE-9 plasmid and expressed as N-terminal His-tag fusion protein in Escherichia coli (XL-1 Blue)
Purification: on Ni column
Names used: 8-lipoxygenase; 8-LOX

Saura, P.; Suardiaz, R.; Masgrau, L.; Gonzalez-Lafont, A.; Rosta, E.; Lluch, J. Understanding the molecular mechanism of the Ala-versus-Gly concept controlling the product specificity in reactions catalyzed by lipoxygenases a combined molecular dynamics and QM/MM study of coral 8R-lipoxygenase (2017), ACS Catal., 7, 4854-4866 .
Organisms: Plexaura homomalla
Substrates and products: usage of a combination of molecular dynamics simulations with quantum mechanics/molecular mechanics calculations to study the hydrogen abstraction step and the molecular oxygen addition step of the hydroperoxidation reaction of arachidonic acid catalyzed by both wild-type Coral 8R-LOX and its Gly427Ala mutant; products: (not stated)
Function: molecular dynamics simulations, quantum mechanics/molecular mechanics calculations, overview. In wild-type, molecular oxygen adds to C8 of arachidonic acid with an R stereochemistry. In the mutant, Ala427 pushes Leu385, blocks the region over C8, and opens an oxygen access channel now directed to C12, where molecular oxygen is added with an S stereochemistry. Thus, the specificity turns out to be dramatically inverted; physiological function lipoxygenases (LOXs) are a family of enzymes that catalyze the highly specific hydroperoxidation of polyunsaturated fatty acids, such as arachidonic acid. Different stereo- or/and regioisomer hydroperoxidation products lead later to different metabolites that exert opposite physiological effects in the animal body and play a central role in inflammatory processes. The Gly-Ala switch of a single residue is crucial for the stereo- and regiocontrol in many lipoxygenases
Variants: G427A site-directed mutagenesis. In wild-type, molecular oxygen adds to C8 of arachidonic acid with an R stereochemistry. In the mutant, Ala427 pushes Leu385, blocks the region over C8, and opens an oxygen access channel now directed to C12, where molecular oxygen is added with an S stereochemistry. Thus, the specificity turns out to be dramatically inverted
Crystal structure: purified enzyme 8R-LOX containing the arachidonate substrate in subunit C
Names used: 8R-lipoxygenase

Neau, D.B.; Bender, G.; Boeglin, W.E.; Bartlett, S.G.; Brash, A.R.; Newcomer, M.E. Crystal structure of a lipoxygenase in complex with substrate the arachidonic acid-binding site of 8R-lipoxygenase (2014), J. Biol. Chem., 289, 31905-31913 .
Organisms: Plexaura homomalla
Protein: O16025
Natural substrates and products: arachidonate + O2 -> (5Z,9E,11Z,14Z)-(8R)-8-hydroperoxyicosa-5,9,11,14-tetraenoate
Substrates and products: arachidonate + O2 -> (5Z,9E,11Z,14Z)-(8R)-8-hydroperoxyicosa-5,9,11,14-tetraenoate (subtle rearrangements, primarily in the side chains of three amino acids, allow binding of arachidonic acid in a catalytically competent conformation); in the absence of arachidonate, Tyr181 and Arg182 of helix alpha2 participate in an interhelical charge cluster with Glu430 of the arched helix
Metals and ions: Fe2+ (the catalytic iron in 8R-LOX is positioned by three invariant His384, His389, and His570 side chains and the terminal main chain. Fe2+ sits in the base of a large U-shaped cavity, positioned by invariant Leu385 on one side, and the iron and His384 and His389 on the other. Leu385 and the catalytic iron cradle the base of the U)
KM: substrate inhibition steady state kinetics; 0.03 mM for arachidonate (recombinant His-tagged wild-type enzyme, pH 7.4, 22°C); 0.058 mM for arachidonate (recombinant His-tagged mutant A620H, pH 7.4, 22°C); 0.059 mM for arachidonate (recombinant His-tagged mutant A589M, pH 7.4, 22°C); 0.067 mM for arachidonate (recombinant His-tagged mutant R182A, pH 7.4, 22°C)
kcat: 3.2 s-1 for arachidonate (recombinant His-tagged mutant A620H, pH 7.4, 22°C); 32 s-1 for arachidonate (recombinant His-tagged mutant A589M, pH 7.4, 22°C); 193 s-1 for arachidonate (recombinant His-tagged mutant R182A, pH 7.4, 22°C); 210 s-1 for arachidonate (recombinant His-tagged wild-type enzyme, pH 7.4, 22°C)
kcat/KM: 55.2 mM-1 s-1 for arachidonate (recombinant His-tagged mutant A620H, pH 7.4, 22°C); 542.4 mM-1 s-1 for arachidonate (recombinant His-tagged mutant A589M, pH 7.4, 22°C); 2880.6 mM-1 s-1 for arachidonate (recombinant His-tagged mutant R182A, pH 7.4, 22°C); 7000 mM-1 s-1 for arachidonate (recombinant His-tagged wild-type enzyme, pH 7.4, 22°C)
Function: subtle rearrangements, primarily in the side chains of three amino acids, allow binding of arachidonic acid in a catalytically competent conformation, both substrate tethering and cavity depth contribute to positioning the appropriate carbon at the catalytic machinery, modeling, overview
Variants: A589M (site-directed mutagenesis, the mutant shows reduced activity and altered protein fold compared to the wild-type enzyme); A620H (site-directed mutagenesis, the mutant shows reduced activity and altered protein fold compared to the wild-type enzyme); R182A (site-directed mutagenesis, the mutant shows reduced activity and altered protein fold compared to the wild-type enzyme)
pH optimum: 7.4-8 (assay at)
Temperature optimum: 22 °C (assay at room temperature)
Crystal structure: purified enzyme in complex with arachidonic acid, anaerobic conditions, vapor diffusion with a well solution of 8% PEG-8000, 5% glycerol, 0.2 M CaCl2, 0.1 M imidazole acetate, pH 8.0, crystals are soaked for about 17 h in a solution consisting of 25% glycerol, 10% PEG-8000, 0.02 M CaCl2, 0.1 M imidazole acetate, pH 8.0, 1% dimethyl sulfoxide, and 1 mg/ml arachindonic acid, X-ray diffraction structure determination and analysis at 2.0 A resolution
Cloning: recombinant expression of N-terminally His-tagged wild-type and mutant enzymes in Escherichia coli strain BL21(DE3)
Purification: recombinant N-terminally His-tagged wild-type and mutant enzymes from Escherichia coli strain BL21(DE3)
Names used: 8R-LOX

Gilbert, N.C.; Neau, D.B.; Newcomer, M.E. Expression of an 8R-lipoxygenase from the coral Plexaura homomalla (2018), Methods Enzymol., 605, 33-49 .
Organisms: Plexaura homomalla
Protein: Q27901
Subunits: x *79000, calculated from sequence
Storage: 4°C, can be stored for three months with virtually no loss of activity
Cloning: expression in Escherichia coli
Purification: three-step purification, can be completed in two days, yields about 10 mg enzyme per 1 l of expression media, highly purified enzyme
Application: synthesis (expression in Escherichia coli and purification method)

Mishra, V.K.; Mishra, S. Flipped regiospecificity in L434F mutant of 8-lipoxygenase (2020), Phys. Chem. Chem. Phys., 22, 16013-16022 .
Organisms: Plexaura homomalla
Protein: O16025 (bifunctional allene oxide synthase-lipoxygenase protein)
Variants: L434F mutation alters the regio- and stereospecificity of the final products, with a product ratio of 66 : 34 for 8R- and 12S-hydroperoxide, respectively. In the closed conformation, the phenyl group of Phe434 shields the C8 site of the substrate, preventing access of the oxygen molecule to this site, which leads to a quenching of the 8R-product. Both closed and open conformations of Phe434 allow the oxygen molecule to approach the pro-S face of the C12 site of the substrate, which enhances the propensity of the 12S-hydroperoxide
Names used: allene oxide synthase-lipoxygenase protein

Yuki, S.; Uemura, A.; Hakozaki, M.; Yano, A.; Abe, M.; Misawa, Y.; Baba, N.; Yamada, H. Identification of a novel enzyme from E. pacifica that acts as an eicosapentaenoic 8R-LOX and docosahexaenoic 10R-LOX (2020), Sci. Rep., 10, 20592 .
Organisms: Euphausia pacifica
Protein: A0A7G1H6X8 (isoform Lox-1)
Substrates and products: 17S-hydroxy-docosa-4Z,7Z,10Z,13Z,15E,19Z-hexaenoic acid + O2 -> 10R,17S-dihydroxy-docosa-4Z,7Z,11E,13Z,15E,19Z-hexaenoic acid; arachidonic acid + O2 -> 8R-hydroxy-eicosatetraenoic acid; docosahexaenoic acid + O2 -> 10R-hydroxy-docosahexaenoic acid; eicosapentaenoic acid + O2 -> 8R-hydroxy-eicosapentaenoic acid; LOX1 has higher activity for eicosapentaenoic acid than arachidonic acid and docosahexaenoic acid; stearidonic acid + O2 -> 6-hydroxystearidonic acid
Subunits: x * 80000, SDS-PAGE
pH optimum: 7
Temperature range: 4-40 °C
Cloning: expression in Sf9 cells using a baculovirus expression system
Names used: eicosapentaenoic 8R-lipoxygenase; LOX-1